Reaction: cetoleic acid [side 1] + H(+) [side 2] + ADP [side 2] + phosphate [side 2] = cetoleic acid [side 2] + ATP [side 2] + H2O [side 2]
Mass and charge balanced. Transport between compartments.
Compounds:
- cetoleic acid (MNXM1371502; chebi:32428), C22H42O2, charge 0, SMILES CCCCCCCCCC/C=C\CCCCCCCCCC(=O)O
- H(+) (MNXM1; mnx:PROTON), H, charge 1, SMILES [H+]
- ADP (MNXM40333; chebi:456216), C10H12N5O10P2, charge -3, SMILES NC1=NC=NC2=C1N=CN2[C@@H]1O[C@H](COP(=O)([O-])OP(=O)([O-])[O-])[C@@H](O)[C@H]1O
- phosphate (MNXM9; chebi:43474), HO4P, charge -2, SMILES [H]OP(=O)([O-])[O-]
- ATP (MNXM3; chebi:30616), C10H12N5O13P3, charge -4, SMILES NC1=NC=NC2=C1N=CN2[C@@H]1O[C@H](COP(=O)([O-])OP(=O)([O-])OP(=O)([O-])[O-])[C@@H](O)[C@H]1O
- H2O (WATER; mnx:WATER), H2O, charge 0, SMILES [H]O[H]

The same reaction in each source database:
- BiGG: ADP C10H12N5O10P2 [cytosol] + H+ [cytosol] + Phosphate [cytosol] + 11Z-Docosenoic Acid [extracellular] = ATP C10H12N5O13P3 [cytosol] + H2O H2O [cytosol] + 11Z-Docosenoic Acid [cytosol]
- VMH: Water [cytosol] + ATP [cytosol] + Cetoleic acid [cytosol] => h [cytosol] + ADP [cytosol] + hydrogenphosphate [cytosol] + Cetoleic acid [extracellular]

Names: HMR 0325

Source identifiers: BiGG HMR_0325, VMH HMR_0325
MetaNetX MNXR158314
